The generation of CaR-induced Ca2+i oscillations based on dynamic phosphorylation of CaRT888
New concepts in calcium-sensing receptor pharmacology and signalling. Donald T Ward, et al. Br J Pharmacol. 2012 Jan;165(1):35-48. PMC3252964, F2

Schematic representation of the generation of CaR-induced Ca2+i oscillations based on dynamic phosphorylation of CaRT888. Panel A indicates the three components of each oscillatory cycle including (i) CaR activation eliciting Ca2+i mobilization, (ii) CaRT888 phosphorylation uncoupling the pathway components and (iii) CaRT888 dephosphorylation leading to further Ca2+i mobilization. This model therefore explains the suppressive effects of phorbol ester (PMA, Panel B) and calyculin-A (Cal-A, Panel C) and the stimulatory effect of GF109203X (GFX, Panel D) on CaR-induced Ca2+i mobilization.

Automatic matches of the figure's words to Homo sapiens gene names (unchecked): PLCG1, PRKCE, GNAT2, GNAZ, PLCB4, PLCB2, GNAT3, GNAL, GNAI3, GNA11, PLCD1, GNAT1, PLCZ1, PRKCD, LY6E, PRKCG, GNAS, PLCG2, PRKCA, PLCD4, GNAO1, GNAQ, GNAI2, PLCB3, PRKCH, GNAI1, GNA14, GNA15, PRKCQ, PRKCZ, PRKCB, PRKD3, PLCE1, PLCD3, PRKCI, PLCB1
